# RXRB
Organism: Homo sapiens

Complexes listed under this subunit:
1. RXRB x4 [PDB; PDB:1h9u]
2. RXRB, PPARG [KEGG-MEDICUS]
3. RAreceptor_RXRB: RXRB, CRABP2 [CellChatDB, CellPhoneDB]
4. THRB-RXRB complex: THRB, RXRB [CORUM, Compleat; PMID 9346901]
5. RAreceptor_RARB_RXRB: RARB, RXRB, CRABP2 [CellChatDB, CellPhoneDB]
6. RXRbeta-VDR nuclear hormone receptor complex: VDR, RXRB [ComplexPortal; PMID 15225774, 14755292, 27184385]
7. RXRbeta-LXRalpha nuclear hormone receptor complex: RXRB, NR1H3 [ComplexPortal; PMID 14755292, 27011007, 25271621]
8. RXRbeta-LXRbeta nuclear hormone receptor complex: RXRB x2, NR1H2 x2 [ComplexPortal, PDB; PMID 14755292, 27011007, 25271621; PDB:5hjp, PDB:5kyj, PDB:5kya]